EC 2.4.1.13: sucrose synthase (BRENDA) (part 6 of 11)

Function:
- a triad of conserved homologous catalytic residues, Arg567, Lys572, and Glu663, in the family is functionally critical in the Nitrosomonas europaea sucrose synthase, structure homology modeling, overview; Nitrosomonas europaea [Wu 2015]
- enzyme homology modeling and substrate docking using the crystal structure of Nitrosomonas europaea NeSuS1, PDB ID 4RBN, and the crystal structure of Arabidopsis AtSuS1, PDB ID 3S28, overview; Oryza sativa [Huang 2016]
- roots of plants deficient in sucrose synthase root isozyme are colonized successfully by arbuscular myccorhizal fungi in a similar levelthan the wild-type plant roots; Pisum sativum [Yarnes 2009]
- structure-function relationship analysis, overview; Denitrovibrio acetiphilus, Melioribacter roseus, Nitrosomonas europaea, Acidithiobacillus caldus [Diricks 2015]
- evolution (Nitrosomonas europaea sucrose synthase shares the same fold as the GT-B family of the retaining glycosyltransferases); Nitrosomonas europaea [Wu 2015]
- evolution (the enzyme belongs to family 4 of the glycosyltransferases (GT4) and contains an E-X7-E motif that is conserved in members of GT4 and two other GT families, sequence comparisons, overview); Oryza sativa [Huang 2016]
- malfunction (antisense suppression of Cucumis sativus sucrose synthase 3 reduces hypoxic stress tolerance); Cucumis sativus [Wang 2014]
- malfunction (downregulation of enzyme transcripts significantly delayes fruit ripening); Fragaria x ananassa [Zhao 2017]
- malfunction (mutants defective in sucrose synthase display a conditional phenotype in terms of low-oxygen tolerance); Arabidopsis thaliana [Santaniello 2014]
- malfunction (mutants defective in sucrose synthase display a conditional phenotype in terms of low-oxygen tolerance, lower tolerance of the sus1/sus4 mutant for hypoxia compared to wild-type); Arabidopsis thaliana [Santaniello 2014]
- malfunction (systemically affected sugar levels and enzyme activities in the shoots of the enzyme mutants, suggesting changes in the source-sink relationship. In sink tissues, sucrose is cleaved to make glucose and fructose available for energy-gaining reactions, macromolecule and amino acid biosynthesis. Heterodera schachtii root infection affects systemic sucrose processing); Arabidopsis thaliana [Cabello 2014]
- metabolism (SuSy is the key enzyme of sucrose metabolism in fruit); Prunus persica [Wang 2009]
- metabolism (interaction between sucrose and glycogen metabolism); Thermosynechococcus vestitus [Figueroa 2013]
- metabolism (key enzyme in sucrose metabolism in higher plants); Oryza sativa [Huang 2016]
- metabolism (significant and positive association between seed and pod wall dry weight at maturity and peak sucrose synthase activity in seeds of both cultivars and both treatments, irrigation and under a rainout shelter, used to induce terminal drought); Cicer arietinum [Kumar 2009]
- metabolism (starch synthesis); Triticum aestivum [Dai 2010]
- metabolism (sucrose synthase is a key enzyme regulating the process of rice grain filling meaning conversion of sucrose into starch); Oryza sativa [Tang 2009]
- metabolism (sucrose synthase is an integral component of the cellulose synthesis); Vigna angularis [Fujii 2010]
- metabolism (sucrose synthase is involved in UDP-glucose formation, the principal nucleoside diphosphate in the sucrose cleavage reaction and in trehalose biosynthesis); Arabidopsis thaliana, Eucalyptus grandis, Citrus unshiu [Abid 2009]
- metabolism (the enzyme is important in starcj biosynthesis in potato tubers, changes in SuSy activity do not affect the expression of genes directly involved in starch metabolism, but might lead to important changes in the tuber metabolome and N -glycome); Solanum tuberosum [Baroja-Fernandez 2009]
- metabolism (the enzyme is involved in the metabolic regulation of the sucrose metabolism, overview); Arabidopsis thaliana [Nguyen 2016]
- metabolism main enzyme involved in sugar breakdown during seed development in isabgol; Plantago ovata [Bansal 2018]
- physiological function (CsSUS3 participates in resisting hypoxic stress, mechanism analysis); Cucumis sativus [Wang 2014]
- physiological function (SuSy activation is associated with the rapid accumulation of sucrose in peach fruit. In sink organs, SuSy displays typically the predominant sucrolytic activity); Prunus persica [Wang 2009]
- physiological function (cell wall-localized isoform SusC may provide UDP-glucose for cellulose and callose synthesis from extracellular sugars); Gossypium hirsutum [Brill 2011]
- physiological function (dehydration-responsive protein BURP3 facilitates the translocation of SUS1 from the cytosol to the nucleus, thereby decreasing the sucrose content. Mutation of BURP3 reduces the nucleus accumulation of SUS1 to enhance drought tolerance. Signalling repressor SLR1 competitively associates with BURP3 in the nucleus to release SUS1 back into the cytosol, resulting in elevated sucrose content. SLR1 negatively regulates the abundance of BURP3 to enhance drought tolerance in rice); Oryza sativa Japonica Group [Huang 2025]
- physiological function (enhancing sucrose synthase activity results in increased levels of starch and ADP-glucose in maize seed endosperms); Zea mays [Li 2013]
- physiological function (enzyme overexpression can significantly improve hull size and grain weight by dynamically regulating cell division and starch accumulation in transgenic rice); Oryza sativa [Fan 2019]
- physiological function (guard cell-specific isoform SUS3 overexpression leads to increased enzyme activity, stomatal aperture, stomatal conductance, transpiration rate, net photosynthetic rate and growth); Solanum tuberosum [Daloso 2016]
- physiological function (in filamentous cyanobacteria, the sucrose cleavage direction plays a key physiological function in carbon metabolism, nitrogen fixation, and stress tolerance); Thermosynechococcus vestitus [Figueroa 2013]
- physiological function (in sugar-starved cells, the in situ activity of both sucrose synthase and invertase decrease significantly. Following supplementation of root meristems with sugar, invertase remaines inactive, but sucrose synthase activity increases. In sugar-starved cells, sucrose synthase activity is induced more by exogenous sucrose than by glucose. The sucrose-induced activity is strongly inhibited by okadaic acid and less by 6-dimethylaminopurine at early stages of regeneration, but not at the stages preceding DNA replication or mitotic activities. Prolongation of regeneration and a marked decrease in the number of cells resuming proliferation and resulting from the action of inhibitors, are correlated with the process of sucrose synthase activation at the beginning of regeneration from sugar starvation); Vicia faba [Polit 2012]
- physiological function (isoform Sus2 knockout mutant shows 30-50% less sucrose synthase activity than wild-type and therefore accumulates 40% more sucrose and 50% less fructose at 15 days after flowering. Mutation does not affect the hexose phosphate pool, but leads to 30-70% less starch in embryo and seed coat. Lipid content is are 55% higher at 9-15 days after flowering. Final seed size and composition are unaltered due to an earlier cessation of growth, thus giving rise to an apparent silent phenotype of mature mutant seeds); Arabidopsis thaliana [Angeles-Nunez 2010]
- physiological function (isoform Sus3 knockout mutant shows 30-50% less sucrose synthase activity than wild-type and therefore accumulates 40% more sucrose and 50% less fructose at 15 days after flowering. Mutation does not affect the hexose phosphate pool, but leads to 30-70% less starch in embryo and seed coat. Lipid content is are 55% higher at 9-15 days after flowering. Final seed size and composition are unaltered due to an earlier cessation of growth, thus giving rise to an apparent silent phenotype of mature mutant seeds); Arabidopsis thaliana [Angeles-Nunez 2010]
- physiological function (low enzyme activity during cambial growth reduces sink capacity of xylem tissues, thus leading to a considerable increase in the sucrose content in the phloem, which can alter the program of cell development in the cambial zone of Karelian birch. Specific texture of Karelian birch wood emerges as a result of deviations in cambial activity, overview. Upon the decline in cambial activity, the dynamics of changes in enzyme activity in Karelian birch is similar to that in common birch: in xylem tissues the enzyme activity becomes lower but the lowering is not as strong as in Betula pendula var. pendula. In phloem tissues the enzyme activity increases but, in contrast to common birch, this increase is not accompanied by substantial accumulation of starch in parenchymal cells of the phloem); Betula pendula [Galibina 2015]
- physiological function (mutant lacking isoforms sus1/sus2/sus3/sus4 displays wild-type SUS5 and SUS6 expression levels in leaf, whereas leaves of the sus5/sus6 mutant display wild-type SUS1-4 expression levels. Sucrose synthase activity in leaves and stems of the sus1/sus2/sus3/sus4 and sus5/sus6 plants is about 85% of that of wild-type leaves, which can support normal cellulose and starch biosynthesis); Arabidopsis thaliana [Baroja-Fernandez 2012]
- physiological function (role for sucrose synthase as part of the acclimation mechanism to anoxia in dicotyledons. Contribution of sucrose synthases to the fermentative metabolism linked to the ability to survive low-oxygen conditions. Isozyme SUS1 is not required for the sucrose-ethanol transition in seedlings under low-oxygen conditions. Sucrose synthase contributes to ethanol production under anoxia); Arabidopsis thaliana [Santaniello 2014]
- physiological function (role for sucrose synthase as part of the acclimation mechanism to anoxia in dicotyledons. Contribution of sucrose synthases to the fermentative metabolism linked to the ability to survive low-oxygen conditions. Isozyme SUS4 is not required for the sucrose-ethanol transition in seedlings under low-oxygen conditions. Sucrose synthase contributes to ethanol production under anoxia); Arabidopsis thaliana [Santaniello 2014]
- physiological function (role for sucrose synthase as part of the acclimation mechanism to anoxia in dicotyledons. Contribution of sucrose synthases to the fermentative metabolism linked to the ability to survive low-oxygen conditions. Sucrose synthase contributes to ethanol production under anoxia); Arabidopsis thaliana [Santaniello 2014]
- physiological function (role of the sucrose-cleaving enzymes sucrose synthases in the development of endoparasitic nematodes, the cyst forming Heterodera schachtii and the root-knot forming Meloidogyne javanica. The parasites influence the regulation of enzyme transcription, general role of sucrose-degrading enzymes during plant-nematode interactions, overview. Sucrose synthases play particular roles in nematode-induced feeding sites); Arabidopsis thaliana [Cabello 2014]
- physiological function (sucrose synthase activity is negatively correlated with sucrose and positively correlated with hexose sugars); Saccharum officinarum [Verma 2011]
- physiological function (sucrose synthase is a major determinant of sink strength that highly controls the channeling of incoming sucrose into starch and cell wall polysaccharides, the enzyme is involved in production of starch and ADP-glucose); Solanum tuberosum [Li 2013]
- physiological function (sucrose synthase is considered the first key enzyme for secondary growth because it is a highly regulated cytosolic enzyme that catalyzes the reversible conversion of sucrose and UDP into UDP-glucose and fructose. Enzyme PsnSuSy2 plays a significant role in cleaving sucrose into UDP-glucose and fructose to facilitate cellulose biosynthesis and that promotion of cellulose biosynthesis suppresses lignin biosynthesis); Populus simonii x Populus nigra [Wei 2015]
- physiological function (sucrose synthase is the main sucrose breakdown enzyme in plant sink tissues. Sucrose synthase levels do not limit or regulate carbon transfer in the arbuscular mycorrhizal symbiosis); Pisum sativum [Yarnes 2009]
- physiological function (the enzyme activity is finely tuned through regulation of their gene expression at different levels and modulation of enzymatic activities by metabolites); Oryza sativa [Huang 2016]
- physiological function (the enzyme generates metabolic energy to fuel sucrose sequestration in the vacuole and supplies substrates for cell wall biosynthesis); Beta vulgaris [Fugate 2019]
- physiological function (the enzyme is involved in various physiological processes including seed growth and resistance to biotic and abiotic stresses); Arabidopsis thaliana, Eucalyptus grandis, Citrus unshiu [Abid 2009]
- physiological function (the enzyme may play little role in determining sucrose accumulation during muskmelon fruit); Cucumis melo [Wen 2010]
- physiological function (the enzyme plays an important role in seed filling); Cicer arietinum [Turner 2009]
- physiological function (the enzyme plays an important role in the regulation of fruit ripening); Fragaria x ananassa [Zhao 2017]
- physiological function (the symbiosis-induced Medicago truncatula sucrose synthase gene MtSucS1 is required for an efficient arbuscular mycorrhiza, overview); Medicago truncatula [Baier 2010]
- physiological function enzymic activities in organs of a mutant lacking the activities of isoforms sus1, sus2, sus3, sus4 is about 80-90% of those found in wild-type; Arabidopsis thaliana [Almagro 2012]

Expression:
- effects of hypoxia, anoxia, and submergence on expression of gene sus2 in wild-type and in sus1, sus4, and sus1/sus4 mutants, overview; Arabidopsis thaliana [Santaniello 2014]
- effects of hypoxia, anoxia, and submergence on expression of gene sus3 in wild-type and in sus1, sus4, and sus1/sus4 mutants, overview; Arabidopsis thaliana [Santaniello 2014]
- effects of hypoxia, anoxia, and submergence on expression of genes sus1 in wild-type and in sus1, sus4, and sus1/sus4 mutants, overview; Arabidopsis thaliana [Santaniello 2014]
- effects of hypoxia, anoxia, and submergence on expression of genes sus4 in wild-type and in sus1, sus4, and sus1/sus4 mutants, overview; Arabidopsis thaliana [Santaniello 2014]
- effects of hypoxia, anoxia, and submergence on expression of genes sus5 in wild-type and in sus1, sus4, and sus1/sus4 mutants, overview; Arabidopsis thaliana [Santaniello 2014]
- effects of hypoxia, anoxia, and submergence on expression of genes sus6 in wild-type and in sus1, sus4, and sus1/sus4 mutants, overview; Arabidopsis thaliana [Santaniello 2014]
- enzymic activity is higher in immature internodes than in mature internodes in all cultivars, sucrose synthase transcript expression shows a similar pattern. Sucrose synthase activity is negatively correlated with sucrose and positively correlated with hexose sugars; Saccharum officinarum [Verma 2011]
- the transcript level and protein abundance of CsSUS3 hardly change during salinity treatment, but the enzyme activity increased slightly, especially on the first and ninth days, compared with control; Cucumis sativus [Wang 2014]
- down-regulated (the mRNA expression level of the enzyme is inhibited by abscisic acid or sucrose, but not by glucose after fruit disc incubation in vitro); Fragaria x ananassa [Zhao 2017]
- the enzyme activity increases 64.7% during seed development until 28 days after anthesis (up-regulated); Plantago ovata [Bansal 2018]
- up-regulated (abscisic acid, exogenous sucrose, as well as treatments like spikelet thinning, leaf cutting increase enzyme expression and enzyme activity during rice grain filling, determination of protein, overview); Oryza sativa [Tang 2009]
- up-regulated (enzyme activity increases by 20-200% for 10-20 days of plant growth in presence of (NH4)2SO4 as compared with the roots of plants growing without nitrogen, induction is higher under illumination by sunlight); Pisum sativum [Nikitin 2010]
- up-regulated (expression of isoform SS1 is upregulated by anoxia and by cold temperatures); Hordeum vulgare [Barrero-Sicilia 2011]
- up-regulated (expression of isoform SS1 is upregulated by anoxia and by cold teperatures); Hordeum vulgare [Barrero-Sicilia 2011]
- up-regulated (expression of isoform SS3 is upregulated by water deprivation and by cold teperatures); Hordeum vulgare [Barrero-Sicilia 2011]
- up-regulated (isoform SUS3 is highly expressed during grain filling); Oryza sativa [Berahim 2019]
- up-regulated (root restriction treatment increases the enzyme expression, while it reduces cytochrome pathway, and alternative pathway respirations with reduced ATP content. The ratio of invertase/sucrose synthase activity is increased in the restricted roots together with a decrease in glucose content and an increase in fructose content); Solanum lycopersicum [Shi 2008]
- up-regulated (the enzyme activity is the highest in fruits 44 days after blooming); Actinidia deliciosa [Chen 2017]
- up-regulated (transcript profiling shows that gene expression of AtSUS1 is upregulated in 3-day-old galls and laser-microdissected giant cells of Meloidogyne javanica); Arabidopsis thaliana [Cabello 2014]
- up-regulated (transcript profiling shows that gene expression of AtSUS4 is upregulated in 3-day-old galls and laser-microdissected giant cells of Meloidogyne javanica); Arabidopsis thaliana [Cabello 2014]
- up-regulated (under anoxia, the induction of SUS1 is stronger than that of SUS4); Arabidopsis thaliana [Santaniello 2014]
- up-regulated (when suffering hypoxia stress from flooding, CsSUS3 expression and SUS activity in roots increase, especially in the lateral roots. The soluble SUS activity increases, but the membrane fraction hardly changes. Drought stress modulated by PEG-6000 causes a transient and slight increase in CsSUS3 transcript level on the first and third days, but decreases similarly to control on the sixth and ninth days); Cucumis sativus [Wang 2014]

Localisation:
- insoluble; Arabidopsis thaliana [Cabello 2014]
- native SUS2 is not associated with membranes in vivo; Zea mays [Duncan 2006]
- cell membrane (inner side of cell membrane); Hordeum vulgare [Barrero-Sicilia 2011]
- cell wall; Gossypium hirsutum [Brill 2011]
- cell wall (analysis by bidimensional electrophoresis indicates that Sus exists as two isoforms, one of which is phosphorylated and more abundant in the cytoplasm and cell wall and the other of which is not phosphorylated and is specific to the plasma membrane); Nicotiana tabacum [Persia 2008]
- cytoplasm; Populus simonii x Populus nigra, Arabidopsis thaliana [Wei 2015, Yao 2020]
- cytoplasm (within the cytoplasm and along cytoplasmic tracks); Hordeum vulgare [Barrero-Sicilia 2011]
- cytoplasm (within the cytoplasm, the enzyme is especially abundant near the tonoplast, endoplasmic reticulum and plasma membrane and within plasmodesmata); Beta vulgaris [Fugate 2019]
- cytoskeleton (associated to); Nicotiana tabacum [Matic 2004]
- cytosol; Beta vulgaris, Oryza sativa, Glycine max, Nicotiana tabacum, Solanum tuberosum, Vigna angularis, Solanum lycopersicum, Medicago truncatula, Populus alba x Populus grandidentata, Prunus persica, Cucumis sativus, Zea mays [Avigad 1966, Elling 1993, Morell 1985, Matic 2004, Baroja-Fernandez 2009, Fujii 2010, Shi 2008, Baier 2010, Coleman 2009, Wang 2009, Wang 2014, Li 2013]
- cytosol (SUS2 may be the housekeeping SUS isoform because it is solely cytosolic and therefore cleaves sucrose for metabolic requirements within the cytosol); Zea mays [Duncan 2006]
- cytosol (dehydration-responsive protein BURP3 facilitates the translocation of SUS1 from the cytosol to the nucleus, thereby decreasing the sucrose content); Oryza sativa Japonica Group [Huang 2025]
- membrane (SUS-SH1 is associated with membranes); Zea mays [Duncan 2006]
- membrane (SUS1 is associated with membranes); Zea mays [Duncan 2006]
- membrane (a mechanism involving protein phosphorylation/dephosphorylation and/or calcium would in part control the association of the isoforms of sucrose synthase with membranes in developing fruit); Solanum lycopersicum [Anguenot 2006]
- membrane (bound to); Nicotiana tabacum [Matic 2004]
- membrane (membrane-bound); Populus tremuloides [Graham 1978]
- membrane (partial membrane localization when expressed in Escherichia coli. Two regions of SUS1 contribute to membrane affinity: the amino-terminal noncatalytic domain, and a region with sequence similarity to the C-terminal pleckstrin homology domain of human pleckstrin. Alanine substitutions within the pleckstrin homology-like domain of SUS1 reduce membrane association in Escherichia coli and with plant microsomes in vitro without reducing enzymatic activity); Zea mays [Hardin 2006]
- membrane (there are soluble and membrane-bound forms of SuS in Anabaena); Anabaena sp. [Curatti 2008]
- microsome (SUS-SH1 is associated with microsomes); Zea mays [Duncan 2006]
- microsome (membrane); Vigna radiata [Konishi 2004]
- mitochondrion; Zea mays [Subbaiah 2006]
- mitochondrion (associated with mitochondrion); Hordeum vulgare [Barrero-Sicilia 2011]
- mitochondrion (at about 12 h of sucrose provision); Vicia faba [Polit 2012]
- nucleus (dehydration-responsive protein BURP3 facilitates the translocation of SUS1 from the cytosol to the nucleus, thereby decreasing the sucrose content); Oryza sativa Japonica Group [Huang 2025]
- plasma membrane; Cucumis sativus [Wang 2014]
- plasma membrane (analysis by bidimensional electrophoresis indicates that Sus exists as two isoforms, one of which is phosphorylated and more abundant in the cytoplasm and cell wall and the other of which is not phosphorylated and is specific to the plasma membrane); Nicotiana tabacum [Persia 2008]
- plasma membrane (of pollen tube, colocalization with callose synthase and cellulose synthase. Sucrose synthase binds to actin filaments depending on sucrose concentration. Its distribution within the plasma membrane is dependent on the actin cytoskeleton and the endomembrane system but not on microtubules); Nicotiana tabacum [Cai 2011]
- plasma membrane (the plasma membrane-associated rosette anchors the catalytic unit of cellulose synthesis to form the functional cellulose synthesis machinery); Vigna angularis [Fujii 2010]
- plastid (at about 3 h of sucrose provision); Vicia faba [Polit 2012]
- soluble; Arabidopsis thaliana [Cabello 2014]
- soluble (there are soluble and membrane-bound forms of SuS in Anabaena); Anabaena sp. [Curatti 2008]
- tonoplast (tonoplast enzyme is approximately 7% of the total tissue activity); Beta vulgaris [Etxeberria 2003]

References:
[Avigad 1966] Avigad, G.; Milner, Y. UDP-Glucose:fructose transglucosylase from suger beet roots (1966), Methods Enzymol., 8, 341-345.
[Elling 1993] Elling, L.; Kula, M.R. Purification of sucrose synthase from rice and its protein-chemical characterization (1993), J. Biotechnol., 29, 277-286.
[Morell 1985] Morell, M.; Copeland, L. Sucrose synthase of soybean nodules (1985), Plant Physiol., 78, 149-154.
[Graham 1978] Graham, L.L.; Johnson, M.A. Sucrose synthetase from triploid quaking aspen callus (1978), Phytochemistry, 17, 1231-1233.
[Etxeberria 2003] Etxeberria, E.; Gonzalez, P. Evidence for a tonoplast-associated form of sucrose synthase and its potential involvement in sucrose mobilization from the vacuole (2003), J. Exp. Bot., 54, 1407-1414.
[Konishi 2004] Konishi, T.; Ohmiya, Y.; Hayashi, T. Evidence that sucrose loaded into the phloem of a poplar leaf is used directly by sucrose synthase associated with various beta-glucan synthases in the stem (2004), Plant Physiol., 134, 1146-1152.
[Matic 2004] Matic, S.; Akerlund, H.E.; Everitt, E.; Widell, S. Sucrose synthase isoforms in cultured tobacco cells (2004), Plant Physiol. Biochem., 42, 299-306.
[Subbaiah 2006] Subbaiah, C.C.; Palaniappan, A.; Duncan, K.; Rhoads, D.M.; Huber, S.C.; Sachs, M.M. Mitochondrial localization and putative signaling function of sucrose synthase in maize (2006), J. Biol. Chem., 281, 15625-15635.
[Duncan 2006] Duncan, K.A.; Hardin, S.C.; Huber, S.C. The three maize sucrose synthase isoforms differ in distribution, localization, and phosphorylation (2006), Plant Cell Physiol., 47, 959-971.
[Hardin 2006] Hardin, S.C.; Duncan, K.A.; Huber, S.C. Determination of structural requirements and probable regulatory effectors for membrane association of maize sucrose synthase 1 (2006), Plant Physiol., 141, 1106-1119.
[Anguenot 2006] Anguenot, R.; Nguyen-Quoc, B.; Yelle, S.; Michaud, D. Protein phosphorylation and membrane association of sucrose synthase in developing tomato fruit (2006), Plant Physiol. Biochem., 44, 294-300.
[Persia 2008] Persia, D.; Cai, G.; Del Casino, C.; Faleri, C.; Willemse, M.T.; Cresti, M. Sucrose synthase is associated with the cell wall of tobacco pollen tubes (2008), Plant Physiol., 147, 1603-1618.
[Curatti 2008] Curatti, L.; Giarrocco, L.E.; Cumino, A.C.; Salerno, G.L. Sucrose synthase is involved in the conversion of sucrose to polysaccharides in filamentous nitrogen-fixing cyanobacteria (2008), Planta, 228, 617-625.
[Kumar 2009] Kumar, A.; Turner, N. Growth and sucrose synthase activity of developing chickpea (Cicer arietinum L.) seeds under field conditions (2009), Aust. J. Crop Sci., 3, 20-27.
[Turner 2009] Turner, N.; Furbank, R.; Berger, J.; Gremigni, P.; Abbo, S.; Leport, L. Seed size is associated with sucrose synthase activity in developing cotyledons of chickpea (2009), Crop Sci., 49, 621-627.
[Abid 2009] Abid, G.; Silue, S.; Muhovski, Y.; Jacquemin, J.M.; Toussaint, A.; Baudoin, J.P. Role of myo-inositol phosphate synthase and sucrose synthase genes in plant seed development (2009), Gene, 439, 1-10.
[Tang 2009] Tang, T.; Xie, H.; Wang, Y.; Lue, B.; Liang, J. The effect of sucrose and abscisic acid interaction on sucrose synthase and its relationship to grain filling of rice (Oryza sativa L.) (2009), J. Exp. Bot., 60, 2641-2652.
[Yarnes 2009] Yarnes, S.; Sengupta-Gopalan, C. Sucrose synthase levels do not limit or regulate carbon transfer in the arbuscular mycorrhizal symbiosis (2009), J. Plant Interact., 4, 113-117.
[Wen 2010] Wen, X.; Zhang, W.; Feng, Y.; Yu, X. Cloning and characterization of a sucrose synthase-encoding gene from muskmelon (2010), Mol. Biol. Rep., 37, 695-702.
[Baroja-Fernandez 2009] Baroja-Fernandez, E.; Munoz, F.J.; Montero, M.; Etxeberria, E.; Sesma, M.T.; Ovecka, M.; Bahaji, A.; Ezquer, I.; Li, J.; Prat, S.; Pozueta-Romero, J. Enhancing sucrose synthase activity in transgenic potato (Solanum tuberosum L.) tubers results in increased levels of starch, ADPglucose and UDPglucose and total yield (2009), Plant Cell Physiol., 50, 1651-1662.
[Fujii 2010] Fujii, S.; Hayashi, T.; Mizuno, K. Sucrose synthase is an integral component of the cellulose synthesis machinery (2010), Plant Cell Physiol., 51, 294-301.
[Shi 2008] Shi, K.; Fu, L.J.; Dong, D.K.; Zhou, Y.H.; Yu, J.Q. Decreased energy synthesis is partially compensated by a switch to sucrose synthase pathway of sucrose degradation in restricted root of tomato plants (2008), Plant Physiol. Biochem., 46, 1040-1044.
[Baier 2010] Baier, M.C.; Keck, M.; Goedde, V.; Niehaus, K.; Kuester, H.; Hohnjec, N. Knockdown of the symbiotic sucrose synthase MtSucS1 affects arbuscule maturation and maintenance in mycorrhizal roots of Medicago truncatula (2010), Plant Physiol., 152, 1000-1014.
[Coleman 2009] Coleman, H.D.; Yan, J.; Mansfield, S.D. Sucrose synthase affects carbon partitioning to increase cellulose production and altered cell wall ultrastructure (2009), Proc. Natl. Acad. Sci. USA, 106, 13118-13123.
[Wang 2009] Wang, X.; Huang, W.; Zhan, J. Effects of low light on phloem ultrastructure and subcellular localization of sucrose synthase in Prunus persica L. var. nectarina Ait. fruit (2009), Russ. J. Plant Physiol., 56, 462-469.
[Nikitin 2010] Nikitin, A.; Bruskova, R.; Andreeva, T.; Izmailov, S. Effect of ammonia on sucrose synthase in pea roots (2010), Russ. J. Plant Physiol., 57, 69-73.
[Dai 2010] Dai, Z. Activities of enzymes involved in starch synthesis in wheat grains differing in starch content (2010), Russ. J. Plant Physiol., 57, 74-78.
[Polit 2012] Polit, J.T.; Ciereszko, I. Sucrose synthase activity and carbohydrates content in relation to phosphorylation status of Vicia faba root meristems during reactivation from sugar depletion (2012), J. Plant Physiol., 169, 1597-1606.
[Verma 2011] Verma, A.K.; Upadhyay, S.K.; Verma, P.C.; Solomon, S.; Singh, S.B. Functional analysis of sucrose phosphate synthase (SPS) and sucrose synthase (SS) in sugarcane (Saccharum) cultivars (2011), Plant Biol., 13, 325-332.
[Cai 2011] Cai, G.; Faleri, C.; Del Casino, C.; Emons, A.M.; Cresti, M. Distribution of callose synthase, cellulose synthase, and sucrose synthase in tobacco pollen tube is controlled in dissimilar ways by actin filaments and microtubules (2011), Plant Physiol., 155, 1169-1190.
[Brill 2011] Brill, E.; van Thournout, M.; White, R.G.; Llewellyn, D.; Campbell, P.M.; Engelen, S.; Ruan, Y.L.; Arioli, T.; Furbank, R.T. A novel isoform of sucrose synthase is targeted to the cell wall during secondary cell wall synthesis in cotton fiber (2011), Plant Physiol., 157, 40-54.
[Almagro 2012] Almagro, G.; Baroja-Fernandez, E.; Munoz, F.J.; Bahaji, A.; Etxeberria, E.; Li, J.; Montero, M.; Hidalgo, M.; Sesma, M.T.; Pozueta-Romero, J. No evidence for the occurrence of substrate inhibition of Arabidopsis thaliana sucrose synthase-1 (AtSUS1) by fructose and UDP-glucose (2012), Plant Signal. Behav., 7, 799-802.
[Angeles-Nunez 2010] Angeles-Nunez, J.G.; Tiessen, A. Arabidopsis sucrose synthase 2 and 3 modulate metabolic homeostasis and direct carbon towards starch synthesis in developing seeds (2010), Planta, 232, 701-718.
[Barrero-Sicilia 2011] Barrero-Sicilia, C.; Hernando-Amado, S.; Gonzalez-Melendi, P.; Carbonero, P. Structure, expression profile and subcellular localisation of four different sucrose synthase genes from barley (2011), Planta, 234, 391-403.
[Baroja-Fernandez 2012] Baroja-Fernandez, E.; Munoz, F.J.; Li, J.; Bahaji, A.; Almagro, G.; Montero, M.; Etxeberria, E.; Hidalgo, M.; Sesma, M.T.; Pozueta-Romero, J. Sucrose synthase activity in the sus1/sus2/sus3/sus4 Arabidopsis mutant is sufficient to support normal cellulose and starch production (2012), Proc. Natl. Acad. Sci. USA, 109, 321-326.
[Diricks 2015] Diricks, M.; De Bruyn, F.; Van Daele, P.; Walmagh, M.; Desmet, T. Identification of sucrose synthase in nonphotosynthetic bacteria and characterization of the recombinant enzymes (2015), Appl. Microbiol. Biotechnol., 99, 8465-8474.
[Figueroa 2013] Figueroa, C.; Asencion Diez, M.; Kuhn, M.; McEwen, S.; Salerno, G.; Iglesias, A.; Ballicora, M. The unique nucleotide specificity of the sucrose synthase from Thermosynechococcus elongatus (2013), FEBS Lett., 587, 165-169.
[Nguyen 2016] Nguyen, Q.; Luan, S.; Wi, S.; Bae, H.; Lee, D.; Bae, H. Pronounced phenotypic changes in transgenic tobacco plants overexpressing sucrose synthase may reveal a novel sugar signaling pathway (2016), Front. Plant Sci., 6, 1216.
[Wu 2015] Wu, R.; Asencion Diez, M.D.; Figueroa, C.M.; Machtey, M.; Iglesias, A.A.; Ballicora, M.A.; Liu, D. The crystal structure of Nitrosomonas europaea sucrose synthase reveals critical conformational changes and insights into sucrose metabolism in prokaryotes (2015), J. Bacteriol., 197, 2734-2746.
[Cabello 2014] Cabello, S.; Lorenz, C.; Crespo, S.; Cabrera, J.; Ludwig, R.; Escobar, C.; Hofmann, J. Altered sucrose synthase and invertase expression affects the local and systemic sugar metabolism of nematode-infected Arabidopsis thaliana plants (2014), J. Exp. Bot., 65, 201-212.
[Santaniello 2014] Santaniello, A.; Loreti, E.; Gonzali, S.; Novi, G.; Perata, P. A reassessment of the role of sucrose synthase in the hypoxic sucrose-ethanol transition in Arabidopsis (2014), Plant Cell Environ., 37, 2294-2302.
[Wang 2014] Wang, H.; Sui, X.; Guo, J.; Wang, Z.; Cheng, J.; Ma, S.; Li, X.; Zhang, Z. Antisense suppression of cucumber (Cucumis sativus L.) sucrose synthase 3 (CsSUS3) reduces hypoxic stress tolerance (2014), Plant Cell Environ., 37, 795-810.
[Li 2013] Li, J.; Baroja-Fernandez, E.; Bahaji, A.; Munoz, F.J.; Ovecka, M.; Montero, M.; Sesma, M.T.; Alonso-Casajus, N.; Almagro, G.; Sanchez-Lopez, A.M.; Hidalgo, M.; Zamarbide, M.; Pozueta-Romero, J. Enhancing sucrose synthase activity results in increased levels of starch and ADP-glucose in maize (Zea mays L.) seed endosperms (2013), Plant Cell Physiol., 54, 282-294.
[Huang 2016] Huang, Y.C.; Hsiang, E.C.; Yang, C.C.; Wang, A.Y. New insight into the catalytic properties of rice sucrose synthase (2016), Plant Mol. Biol., 90, 127-135.
[Wei 2015] Wei, Z.; Qu, Z.; Zhang, L.; Zhao, S.; Bi, Z.; Ji, X.; Wang, X.; Wei, H. Overexpression of poplar xylem sucrose synthase in tobacco leads to a thickened cell wall and increased height (2015), PLoS ONE, 10, e0120669.
[Galibina 2015] Galibina, N.; Novitskaya, L.; Krasavina, M.; Moshchenskaya, Y. Activity of sucrose synthase in trunk tissues of Karelian birch during cambial growth (2015), Russ. J. Plant Physiol., 62, 381-389.
[Fan 2019] Fan, C.; Wang, G.; Wang, Y.; Zhang, R.; Wang, Y.; Feng, S.; Luo, K.; Peng, L. Sucrose synthase enhances hull size and grain weight by regulating cell division and starch accumulation in transgenic rice (2019), Int. J. Mol. Sci., 20, 4971 .
[Yao 2020] Yao, D.; Gonzales-Vigil, E.; Mansfield, S.D. Arabidopsis sucrose synthase localization indicates a primary role in sucrose translocation in phloem (2020), J. Exp. Bot., 71, 1858-1869 .
[Berahim 2019] Berahim, Z.; Dorairaj, D.; Saud, H.; Ismail, M. Regulation of sucrose synthase and its association with grain filling in spermine-treated rice plant under water deficit (2019), J. Plant Interact., 14, 464-473 .
[Fugate 2019] Fugate, K.K.; Eide, J.D.; Martins, D.N.; Grusak, M.A.; Deckard, E.L.; Finger, F.L. Colocalization of sucrose synthase expression and sucrose storage in the sugarbeet taproot indicates a potential role for sucrose catabolism in sucrose accumulation (2019), J. Plant Physiol., 240, 153016 .
[Daloso 2016] Daloso, D.; Williams, T.; Antunes, W.; Pinheiro, D.; Mueller, C.; Loureiro, M.; Fernie, A. Guard cell-specific upregulation of sucrose synthase 3 reveals that the role of sucrose in stomatal function is primarily energetic (2016), New Phytol., 209, 1470-1483 .
[Zhao 2017] Zhao, C.; Hua, L.; Liu, X.; Li, Y.; Shen, Y.; Guo, J. Sucrose synthase FaSS1 plays an important role in the regulation of strawberry fruit ripening (2017), Plant Growth Regul., 81, 175-181 .
[Chen 2017] Chen, C.; Yuan, Y.; Zhang, C.; Li, H.; Ma, F.; Li, M. Sucrose phloem unloading follows an apoplastic pathway with high sucrose synthase in Actinidia fruit (2017), Plant Sci., 255, 40-50 .
[Bansal 2018] Bansal, R. Cell wall invertase and sucrose synthase regulate sugar metabolism during seed development in isabgol (Plantago ovata Forsk.) (2018), Proc. Natl. Acad. Sci. India: Sect. B Biol. Sci., 88, 73-78 .
[Huang 2025] Huang, J.; Xie, B.; Xian, F.; Liu, K.; Yan, Q.; He, Y.; Zhu, L.; Liu, W.; Jiang, Y.; Chen, Y.; Peng, L.; Zhou, Y.; Hu, J. Gibberellin signalling mediates nucleocytoplasmic trafficking of Sucrose Synthase 1 to regulate the drought tolerance in rice (2025), Plant Biotechnol. J., 23, 1909-1926.